Target: CDX1
Organism: Homo sapiens
Identifier: P47902
Protein name: Homeobox protein CDX-1

Regulation collected from pathway and interaction resources:
1. LEF1 (Lymphoid enhancer-binding factor 1) activates CDX1 [CancerCellMap, Cui2007, HPRD, Wang; PMID 15143193]
2. RARA (Retinoic acid receptor alpha) acts on CDX1 [SPIKE; PMID 16081280]
3. Signalling regulators without a cited paper, each activates CDX1: BCL9, CTNNB1, EP300, TCF7, TCF7L2 [Wang]
4. Signalling regulators without a cited paper, each inhibits CDX1: CDX2 [Wang]
5. CDX1 (Homeobox protein CDX-1) induces transcription of CDX1 [ExTRI, NTNU.Curated; PMID 11997022, 12124393, 12242722, 15143193, 15677473, 18187048, 23382958]
6. CTNNB1 (Catenin beta-1) induces transcription of CDX1 [NTNU.Curated, TFactS; PMID 10934025, 11997022, 12242722, 12446687]
7. LEF1 (Lymphoid enhancer-binding factor 1) induces transcription of CDX1 [ExTRI, NTNU.Curated, ReMap, TFactS, DoRothEA confidence A; PMID 10934025, 11997022, 12446687, 15143193]
8. CDX2 (Homeobox protein CDX-2) represses transcription of CDX1 [ExTRI, NTNU.Curated; PMID 11997022, 19725873, 23382958]
9. TCF7L2 (Transcription factor 7-like 2) induces transcription of CDX1 [ExTRI, NTNU.Curated, TFactS, DoRothEA confidence D; PMID 10934025, 11997022, 12446687]
10. hsa-miR-296 targets the mRNA of CDX1 [miRTarBase, ncRDeathDB; PMID 23353818]
11. Binding partners, no direction known: CEBPA [HPRD, Lit-BM-17, SPIKE; PMID 19059241]

Intercellular roles and location: intracellular